Protein complexes predicted from mass spectrometry experiments, hu.MAP 3.0, confidence level 6 of 6 (1 is the highest)
Organism: Homo sapiens

Complex 14605.1: NUDT21, CPSF7, JPH3, KHSRP, FUBP1, CCNL1
Complex 14606.1: FAM170A, ZNG1F, TNS2, CSNK1A1L, GAD1
Complex 14607.1: SORBS3, ABL2, ANKRD54, BCL2L13
Complex 14608.1: VWC2L, CDC34, CTC1, UBE2R2, TEN1, STN1
Complex 14609.1: RARRES1, TPX2
Complex 14610.1: AARS2, COQ7
Complex 14611.1: OXT, SHC1, GAREM2, OR6Q1, GAREM1, ALK
Complex 14612.1: TLL1, NBN, ASTN2, AK1, BMP1, MRE11, CFAP161, RAD50
Complex 14613.1: EVPLL, HTR2C, TMEM147
Complex 14614.1: DLGAP2, DLG2, DLG3, PRDM16, DLGAP4
Complex 14615.1: MRNIP, ANKRD44
Complex 14616.1: CPE, LEPR, TAFA2
Complex 14617.1: POU4F3, HDGFL3
Complex 14618.1: HMGB3, HMGB1, HMGB2, LRRC47, API5
Complex 14619.1: DLGAP5, CAPSL
Complex 14620.1: SCO2, LAMP2, GPD1, MICB, HDHD3, SERHL2, GDF3
Complex 14621.1: LGI1, ELF2, ADAM22
Complex 14622.1: YPEL1, DEDD, FBXO21, EEF2, TYRP1, CCNF, SKP1, ZXDB, FBXO31, FBXW9, FBXO42, FBXO38, PTAR1, FBXO33, FBXL16, TTC9C, FBXO36, FBXO22, FBH1, KDM2B, FBXO30, ARB2A, GJA10, FBXL8, FBXL20, FBXL18, FBXL15, FBXO44, ENPP5, FBXO9, FBXL4, FBXL2, FBXO4, FBXW2, KDM2A
Complex 14623.1: RAB3GAP1, USP33, USP20
Complex 14624.1: ARPC1B, ARPC2, ARPC3, ARPC5, RALA, ARPC4, ACTR3, ACTR2, SORD, CHURC1, ARPC1A, ARPC5L, ACTR3B, ABCG2
Complex 14625.1: TCEA3, TCEA1, EIF5A, TCEA2, PTCRA, DUSP19, TMA7
Complex 14626.1: PDCD5, PFDN6, PFDN1, KATNA1, FBXW4, VBP1, PRKG2, DCAF4L1, KRTAP13-3, DCAF12, TIPARP, MARCHF9, Q8IV35, DCAF5, CXorf58, PFDN5, KATNB1, KATNAL1, MTFR1L, KATNBL1, RC3H2, PFDN4, PDRG1, WSB2, PFDN2
Complex 14627.1: FXYD1, LIM2, NDRG1
Complex 14628.1: SGSM2, MICAL2, PLA2G7, PTPRN, PTPRN2
Complex 14629.1: SLC6A1, SLC2A9, TMEM242
Complex 14630.1: MTMR1, FAM193B, TRIM10
Complex 14631.1: WNT11, RETNLB
Complex 14632.1: TRIM49, SKP2
Complex 14633.1: BMP4, LEP, LEPR, TWSG1, IL20
Complex 14634.1: ZNF460, ZNF251
Complex 14635.1: GAPDH, RWDD2B, NRGN, ACY3
Complex 14636.1: OR5F1, FABP1, TRAT1, CCDC25, GNPNAT1
Complex 14637.1: OXSR1, RELL1, RELL2, MGST2, STK39
Complex 14638.1: N4BP1, HARS1, NR2C2AP, SGCZ, PLXNA4
Complex 14639.1: PCDHGA12, LTBP1, NPAP1, PCDHB14, PCDHGB7, PCDHGA9, PCDHGA8, PCDHGA7, PCDHGA5, PCDHGA4, PCDHGA3, PCDHGA10, PCDHA9, PCDHA11, PCDHAC2
Complex 14640.1: ZBED4, LIPF, LMO2, MN1, GORAB, MEX3C, LIPN, TCAIM, IPMK, RNF31, RBCK1, SHARPIN, PCLO
Complex 14641.1: EMC8, TRDN, EMC2, MPV17L2, EMC4, EMC10, EMC6, ANKH, EMC7, EMC3, EMC9
Complex 14642.1: YJEFN3, RD3, FAM124A, NBEA, RNF32
Complex 14643.1: SLC12A3, IL16, ZNF148
Complex 14644.1: MUSK, ALPL, SEC11A, CHRNE, SPCS2, HYAL4, PVRIG, SEC11C, RTN4R, TREM1, ADAM30, SPCS1, WNT6
